MNXR206712: reaction in the MetaNetX namespace

Reaction: 10,11-dihydro-12-epi-leukotriene B4 = 10,11-dihydro-leukotriene B4
Mass and charge balanced.
Compounds:
- 10,11-dihydro-12-epi-leukotriene B4 (MNXM1560359; vmhM:CE4988), C20H33O4, charge -1, SMILES CCCCC/C=C\CC(O)CC/C=C/C=C\C(O)CCCC(=O)[O-]
- 10,11-dihydro-leukotriene B4 (MNXM734227; biggM:CE4987), C20H33O4, charge -1, SMILES CCCCC/C=C\C[C@H](O)CC/C=C/C=C\[C@H](O)CCCC(=O)[O-]

The same reaction in each source database:
- VMH RE3431C: 10,11-dihydro-leukotriene B4 => 10,11-dihydro-12-epi-leukotriene B4
